The Non-Viral Gene Therapy using Membrane-active Peptide (NVGT-MP) Family (TC 1.D.265)
============================================================

Transporter Classification Database family. Class 1: Channels/Pores; subclass 1.D: Non-Ribosomally Synthesized Channels.

The Non-Viral Gene Therapy using Membrane-active Peptide (NVGT-MP) Family Non-viral gene therapy uses engineered nanoparticles in the virus size range for the cell-targeted delivery of therapeutic nucleic acids (Ferrer-Miralles et al. 2008). A diverse range of macromolecules are suitable for constructing such 'artificial viruses'. However, proteins, either man-made or from natural sources, are convenient for mimicking the viral functions critical for gene transfer. Cell penetration is a critical step for the delivery of nucleic acids in sufficient amounts and hence for reaching satisfactory transgene expression levels. Membrane-active peptides have shown great promise because of their positive role in cross-membrane transport and intracellular trafficking, and they have been incorporated into different artificial viruses. Ferrer-Miralles et al. 2008 discussed the biological properties of these peptides together with the newest rational approaches designed to optimize their application.